Acetyl-CoA + Dihydro-lipoamide = CoA + 6-S-Acetyl-dihydro-lipoamide ( Butanoate metabolism )
Source: INOH, through Pathway Commons. Organism: Homo sapiens.
Genes (2): DLAT, PDHX
Small molecules (4): S(6)-acetyldihydrolipoamide; acetyl-CoA; coenzyme A; dihydrolipoamide
These relations were computed from reaction records, so a cited paper may support only one of the underlying steps. Where INOH names a whole class, such as kinases, every member is listed, tested or not.

Relations between its molecules:
- Each of coenzyme A, acetyl-CoA, S(6)-acetyldihydrolipoamide, dihydrolipoamide is consumed under control of DLAT, PDHX.
- coenzyme A is used to produce acetyl-CoA, dihydrolipoamide.
- Each of acetyl-CoA, dihydrolipoamide is used to produce S(6)-acetyldihydrolipoamide, coenzyme A.
- S(6)-acetyldihydrolipoamide is used to produce acetyl-CoA; dihydrolipoamide [PMID 12108679, 14741190].
- DLAT controls production of acetyl-CoA, coenzyme A, dihydrolipoamide; S(6)-acetyldihydrolipoamide [PMID 2198287].
- PDHX controls production of S(6)-acetyldihydrolipoamide, acetyl-CoA, coenzyme A, dihydrolipoamide.
- coenzyme A reacts with S(6)-acetyldihydrolipoamide.
- acetyl-CoA reacts with dihydrolipoamide.